A drug

[Properties]
- Formula: C14H13N2O4S. Na
- Exact mass: 328.0494
- Mol weight: 328.32

[Efficacy]
- Antibacterial, Antimalarial

Name of this drug: Acediasulfone sodium (INN)
KEGG drug D07061
Also called: Dermac jabon (TN)

[Classification]
- Prodrugs [br08324.html]

[Comment]
- Sulfonamide derivative
- Active form of prodrug: Dapsone

[Cross-references]
- CAS: 127-60-6
- PubChem: 51091403
- LigandBox: D07061
- NIKKAJI: J184.359A
